Reaction: H2O + Angiotensin I <-> Angiotensin II + Arg-Leu (SABIO-RK)
MetaNetX Reaction: MNXR130908

Homo sapiens: chymase (EC 3.4.21.39), CMA1 (P23946). Source: Multiple Determinants for theH igh Substrate Specificity of an Angiotensin II-forming Chymase from the Human Heart (PMID 1918036).
  - H2O + Angiotensin I => Angiotensin II + Arg-Leu; tissue heart; rate law Michaelis-Menten; recombinant; pH 8, 37 °C; concentration(unknown compound) 1.08e-10 to 2.165e-09 M, concentration(Angiotensin I) 1e-05 to 0.0007 M, kcat/Km(Angiotensin I) 8e+05 M^-1 s^-1, Km(Angiotensin I) 0.00015 ± 2e-05 M, kcat 120 ± 10 s^-1